Lrpap1
Organism: Mus musculus
Protein name: Alpha-2-macroglobulin receptor-associated protein

Ligands in cell-cell communication lists:
1. Lrp2 (Low-density lipoprotein receptor-related protein 2): listed by Baccin 2020; most lists have ligand and receptor the other way round; membrane ligand; curators' verdict: not expressed